Polypeptide chain elongation in Sulfurihydrogenibium sp. (strain YO3AOP1)

Class: Protein biosynthesis

Member: Elongation factor P, gene efp (SYO3AOP1_1061), UniProt B2V9Q7
  Location: Cytoplasm
  Function: Involved in peptide bond synthesis. Stimulates efficient translation and peptide-bond synthesis on native or reconstituted 70S ribosomes in vitro. Probably functions indirectly by altering the affinity of the ribosome for aminoacyl-tRNA, thus increasing their reactivity as acceptors for peptidyl transferase.
  Evidence for the pathway: by sequence model
